finrozole
organism not stated, Comparative Toxicogenomics Database, MeSH C111409

Finrozole results in decreased activity of protein:
- CYP19A1 (PMID 15781295)
